ModelSEED biochemistry: transport reactions without an EC number (part 28 of 32)

5116 reactions.

H+ [outside] + Gentisate [outside] <=> H+ [inside] + Gentisate [inside]
  transport of gentisate, rxn45983; MetaCyc TRANS-RXN18HP-97
ethidium [inside] <=> ethidium [outside]
  ethidium export, rxn46035; MetaCyc TRANS-RXN-359, TRANS-RXN0-539
H+ [inside] + L-Sorbose [outside] + PTSH-PHOSPHORYLATED [inside] <=> Protein-Histidines [inside] + L-sorbopyranose-1-phosphate [inside]
  unnamed reaction, rxn46089; MetaCyc RXN-15176
2 H+ [outside] + 2 L-Leucine [outside] <=> 2 H+ [inside] + 2 L-Leucine [inside]
  Cotransport of L-leucine and H+, rxn46214; MetaCyc RXN-14649
H+ [inside] + D-Mannose [outside] + PTSH-PHOSPHORYLATED [inside] <=> D-mannose-6-phosphate [inside] + Protein-Histidines [inside]
  unnamed reaction, rxn46234; MetaCyc TRANS-RXN-165
Lysophosphatidylglycerols [outside] <=> Lysophosphatidylglycerols [inside]
  unnamed reaction, rxn46247; MetaCyc TRANS-RXN-295
ATP [inside] + CoA [inside] + H+ [outside] + (Z)-11-octadecenoic acid [outside] <=> PPi [inside] + AMP [inside] + H+ [inside] + (Z)-11-octadecenoic acyl-CoA [inside]
  unnamed reaction, rxn46257; dG'0 -3.2 +/- 1.6 kcal/mol (dGPredictor); MetaCyc RXN0-7238
C55-P-GlcNAc [inside] <=> C55-P-GlcNAc [outside]
  unnamed reaction, rxn46287; MetaCyc TRANS-RXN-316
H+ [outside] + L-ARABINOSE [outside] <=> H+ [inside] + L-ARABINOSE [inside]
  arabinose:proton symport, rxn46328; MetaCyc TRANS-RXN-10
2 H+ [outside] + C4-dicarboxylates [outside] <=> 2 H+ [inside] + C4-dicarboxylates [inside]
  C4-dicarboxylate:proton symport, rxn46343; MetaCyc TRANS-RXN0-517
H+ [outside] + D-Xylose [outside] <=> H+ [inside] + D-Xylose [inside]
  xylose:proton symport, rxn46366; MetaCyc TRANS-RXN-30
Na+ [outside] + Deoxycholate [inside] <=> Na+ [inside] + Deoxycholate [outside]
  deoxycholate:Na+ antiport, rxn46380; MetaCyc TRANS-RXN-349
H+ [outside] + TeO2 [outside] <=> H+ [inside] + TeO2 [inside]
  tellurite:proton symport, rxn46429; MetaCyc TRANS-RXN-280
N-Acetyl-beta-neuraminate [outside] <=> N-Acetyl-beta-neuraminate [inside]
  unnamed reaction, rxn46465; MetaCyc RXN-15315
4,6-pyruvyl-beta-D-galactosyl-(1->4)-beta-D-glucoronosyl-(1->3)-beta-D-galactosyl-(1->4)-beta-L-fucosyl-(1->4)-3-O-acetyl-alpha-L-fucosyl-(1->3)-beta-D-glucosyl-diphosphoundecaprenol [inside] <=> 4,6-pyruvyl-beta-D-galactosyl-(1->4)-beta-D-glucoronosyl-(1->3)-beta-D-galactosyl-(1->4)-beta-L-fucosyl-(1->4)-3-O-acetyl-alpha-L-fucosyl-(1->3)-beta-D-glucosyl-diphosphoundecaprenol [outside]
  unnamed reaction, rxn46488; MetaCyc TRANS-RXN-376
D-Galactono-1,4-lactone [outside] <=> D-Galactono-1,4-lactone [inside]
  unnamed reaction, rxn46499; MetaCyc TRANS-RXN0-522
Na+ [outside] + Norfloxacin [inside] <=> Na+ [inside] + Norfloxacin [outside]
  norfloxacin:Na+ antiport, rxn46506; MetaCyc TRANS-RXN-347
2 H+ [outside] + Li+ [inside] <=> 2 H+ [inside] + Li+ [outside]
  Li+:proton antiport, rxn46534; MetaCyc TRANS-RXN-292; Rhea 70431, 70432, 70433, 70434
H+ [inside] + PTSH-PHOSPHORYLATED [inside] + D-Fructopyranose [outside] <=> Fructose 1-phosphate(pyranose) [inside] + Protein-Histidines [inside]
  unnamed reaction, rxn46547; MetaCyc RXN-15155
Hexane [inside] <=> Hexane [outside]
  n-hexane export, rxn46625; MetaCyc TRANS-RXN-355
Formate [outside] + 2 H+ [inside] + Menaquinones [inside] <=> CO2 [outside] + H+ [outside] + Menaquinols [inside]
  formate dehydrogenase (menaquinone), rxn46636; MetaCyc FORMATEDEHYDROG-RXN
Gentamycins [inside] <=> Gentamycins [outside]
  gentamicin export, rxn46649; MetaCyc TRANS-RXN-360
H2O [inside] + ATP [inside] + Glycerophosphodiesters [outside] => ADP [inside] + Phosphate [inside] + H+ [inside] + Glycerophosphodiesters [inside]
  unnamed reaction, rxn46666; dG'0 -6.3 +/- 0.1 kcal/mol (eQuilibrator); MetaCyc TRANS-RXN0-573
H+ [inside] + PTSH-PHOSPHORYLATED [inside] + beta-D-Fructose [outside] <=> D-fructose-1-phosphate [inside] + Protein-Histidines [inside]
  enzyme II of the phosphotransferase system, rxn46676; MetaCyc RXN-15154
2 H+ [outside] + Guanidine [inside] <=> 2 H+ [inside] + Guanidine [outside]
  guanidinium:proton antiport, rxn46677; MetaCyc TRANS-RXN-369
Erythromycins [inside] <=> Erythromycins [outside]
  erythromycin export, rxn46730; MetaCyc TRANS-RXN-367
3 H+ [inside] + Nitrate [inside] + 2 Cytochromes-C-Reduced [outside] <=> H2O [inside] + Nitrite [inside] + 2 Cytochromes-C-Oxidized [outside]
  nitrate reductase (cytochrome c), rxn46891; MetaCyc R247-RXN
2 H+ [outside] + ethidium [inside] <=> 2 H+ [inside] + ethidium [outside]
  ethidium:proton antiport, rxn46903; MetaCyc TRANS-RXN-344
Novobiocin [inside] <=> Novobiocin [outside]
  novobiocin export, rxn46935; MetaCyc TRANS-RXN-353; Rhea 35175, 35176, 35177, 35178
H+ [outside] + zinc hydrogenphosphate [outside] <=> H+ [inside] + zinc hydrogenphosphate [inside]
  zinc hydrogenphosphate:proton symport, rxn46975; MetaCyc TRANS-RXN-279
Acetylated-Alginate [inside] <=> Acetylated-Alginate [outside]
  unnamed reaction, rxn47002; MetaCyc TRANS-RXN-270
H+ [inside] + alpha-Cellobiose [outside] + PTSH-PHOSPHORYLATED [inside] <=> Protein-Histidines [inside] + 6-phospho-beta-D-glucosyl-(1,4)-alpha-D-glucose [inside]
  unnamed reaction, rxn47010; MetaCyc RXN-15160
2 H+ [outside] + 2 L-Cysteine [outside] <=> 2 H+ [inside] + 2 L-Cysteine [inside]
  Cotransport of L-cysteine and H+, rxn47074; MetaCyc RXN-14647
H2O [inside] + ATP [inside] + Cobalamins [outside] => ADP [inside] + Phosphate [inside] + H+ [inside] + Cobalamins [inside]
  unnamed reaction, rxn47148; dG'0 -6.3 +/- 0.1 kcal/mol (eQuilibrator); MetaCyc 3.6.3.33-RXN
2 H+ [outside] + Sulfadiazine [inside] <=> 2 H+ [inside] + Sulfadiazine [outside]
  sulfadiazine:proton antiport, rxn47173; MetaCyc TRANS-RXN0-493
2 H+ [outside] + DEQ [inside] <=> 2 H+ [inside] + DEQ [outside]
  dequalinium:proton antiport, rxn47281; MetaCyc TRANS-RXN-337
H+ [outside] + Bicozamycin [inside] <=> H+ [inside] + Bicozamycin [outside]
  bicozamycin:H+ antiport, rxn47282; MetaCyc TRANS-RXN-340
Cholate [outside] <=> Cholate [inside]
  unnamed reaction, rxn47305; MetaCyc TRANS-RXN0-527; also called cholate diffusion
beta-D-mannosyl-(C55 omega-saturated dolichyl phosphate) [inside] <=> beta-D-mannosyl-(C55 omega-saturated dolichyl phosphate) [outside]
  unnamed reaction, rxn47349; MetaCyc TRANS-RXN-275
Inorganic-Compounds [inside] <=> Inorganic-Compounds [outside]
  unnamed reaction, rxn47360; MetaCyc TRANS-RXN0-600; also called diffusion of an inorganic compound
NADH [inside] + 5 H+ [inside] + Menaquinones [inside] <=> NAD [inside] + 4 H+ [outside] + Menaquinols [inside]
  unnamed reaction, rxn47398; MetaCyc RXN0-5388
Hypotaurine [outside] <=> Hypotaurine [inside]
  unnamed reaction, rxn47431; MetaCyc TRANS-RXN0-509
CPD-19345 [inside] <=> CPD-19345 [outside]
  unnamed reaction, rxn47441; MetaCyc TRANS-RXN-321
Aromatics [inside] <=> Aromatics [outside]
  unnamed reaction, rxn47454; MetaCyc RXN0-7206
Glucose [inside] <=> Glucose [outside]
  unnamed reaction, rxn47468; MetaCyc RXN-14352
2 L-Methionine [outside] + 2 H+ [outside] <=> 2 L-Methionine [inside] + 2 H+ [inside]
  Cotransport of L-methionine and H+, rxn47471; MetaCyc RXN-14652
H2O [inside] + Hydroxylamine [inside] + 4 Cytochromes-C-Oxidized [outside] <=> 4 H+ [inside] + Nitrite [inside] + 4 Cytochromes-C-Reduced [outside]
  hydroxylamine:oxygen oxidoreductase, rxn47502; MetaCyc HAONITRO-RXN
H+ [inside] + D-Galactose [outside] + PTSH-PHOSPHORYLATED [inside] <=> 6-Phospho-D-galactose [inside] + Protein-Histidines [inside]
  unnamed reaction, rxn47590; MetaCyc RXN-15093
H+ [inside] + PTSH-PHOSPHORYLATED [inside] + keto-L-sorbose [outside] <=> L-Sorbose 1P [inside] + Protein-Histidines [inside]
  unnamed reaction, rxn47704; MetaCyc RXN-15172
CPD-5164 [inside] <=> CPD-5164 [outside]
  unnamed reaction, rxn47751; MetaCyc RXN-16592
H+ [inside] + alpha-D-Mannose [outside] + PTSH-PHOSPHORYLATED [inside] <=> D-mannose-6-phosphate [inside] + Protein-Histidines [inside]
  unnamed reaction, rxn47830; MetaCyc RXN-15164
2 L-Alanine [outside] + 2 H+ [outside] <=> 2 L-Alanine [inside] + 2 H+ [inside]
  Cotransport of L-alanine and H+, rxn47859; MetaCyc RXN-14648
2 Cytochromes-C-Oxidized [outside] + ETR-Quinols [inside] <=> 2 H+ [inside] + 2 Cytochromes-C-Reduced [outside] + ETR-Quinones [inside]
  unnamed reaction, rxn47873; MetaCyc RXN-15816
H+ [outside] + L-ARABINOSE [inside] <=> H+ [inside] + L-ARABINOSE [outside]
  L-arabinose:proton antiport, rxn47949; MetaCyc TRANS-RXN-40
Lipopolysaccharides [inside] <=> Lipopolysaccharides [outside]
  unnamed reaction, rxn47957; MetaCyc TRANS-RXN0-531
H+ [inside] + 2-amino-4-O-(2-amino-2-deoxy-beta-D-glucopyranosyl)-2-deoxy-beta-D-glucopyranose [outside] + PTSH-PHOSPHORYLATED [inside] <=> Protein-Histidines [inside] + CPD-15993 [inside]
  transport of GlcN-GlcN by PTS, rxn47960; MetaCyc RXN-15096
H+ [inside] + Galactose [outside] + PTSH-PHOSPHORYLATED [inside] <=> Protein-Histidines [inside] + aldehydo-D-galactose 6-phosphate [inside]
  unnamed reaction, rxn48145; MetaCyc RXN-15168
H2O [inside] + ATP [inside] + L-Methionine (R)-S-oxide [outside] => ADP [inside] + Phosphate [inside] + H+ [inside] + L-Methionine (R)-S-oxide [inside]
  unnamed reaction, rxn48146; dG'0 -6.3 +/- 0.1 kcal/mol (eQuilibrator); MetaCyc RXN0-7185
H+ [outside] + Homocystine [outside] <=> H+ [inside] + Homocystine [inside]
  homocystine:proton symport, rxn48166; MetaCyc TRANS-RXN-286
H+ [inside] + D-Glucose [outside] + PTSH-PHOSPHORYLATED [inside] <=> D-glucose-6-phosphate [inside] + Protein-Histidines [inside]
  unnamed reaction, rxn48190; MetaCyc RXN-15083
H+ [outside] + L-fucoses [outside] <=> H+ [inside] + L-fucoses [inside]
  L-fucose:proton symport, rxn48214; MetaCyc TRANS-RXN-20
H+ [inside] + Salicin [outside] + PTSH-PHOSPHORYLATED [inside] <=> Salicin-6P [inside] + Protein-Histidines [inside]
  unnamed reaction, rxn48223; MetaCyc TRANS-RXN-153A
H2O [inside] + ATP [inside] + Bacitracin [inside] => ADP [inside] + Phosphate [inside] + H+ [inside] + Bacitracin [outside]
  unnamed reaction, rxn48267; dG'0 -6.3 +/- 0.1 kcal/mol (eQuilibrator); MetaCyc TRANS-RXN-377
H+ [inside] + alpha-L-Sorbopyranose [outside] + PTSH-PHOSPHORYLATED [inside] <=> Protein-Histidines [inside] + alpha-L-sorbopyranose 1-phosphate [inside]
  unnamed reaction, rxn48323; MetaCyc RXN-15177
2 Cytochromes-C-Oxidized [outside] + Ubiquinols [inside] <=> 2 H+ [inside] + 2 Cytochromes-C-Reduced [outside] + Ubiquinones [inside]
  unnamed reaction, rxn48410; MetaCyc RXN-15829
ATP [inside] + CoA [inside] + H+ [outside] + Oleate [outside] <=> PPi [inside] + AMP [inside] + H+ [inside] + cis-octadec-9-enoyl-coa [inside]
  unnamed reaction, rxn48492; dG'0 -3.2 +/- 1.6 kcal/mol (dGPredictor); MetaCyc RXN0-7239
2-ACYL-GPE [outside] <=> 2-ACYL-GPE [inside]
  unnamed reaction, rxn48526; MetaCyc TRANS-RXN-294
2 H+ [inside] + FADH2 [inside] + 2 Reducedferredoxin [inside] <=> FAD [inside] + 2 Oxidizedferredoxin [inside] + 2 H2 [outside]
  Cytoplasmic Ferredoxin hydrognase, H2 translocating , rxn48576; also called Cytoplasmic Ferredoxin hydrognase, H2 translocating; not balanced as written (CI:2)
4 H2 [outside] + 4 Cytochrome-C-ox [inside] <=> 8 H+ [outside] + 4 Cytochrome-C-red [inside]
  Cytoplasmic/periplasmic hydrogonase, cytochrome c3 type, rxn48577
5 H2O [inside] + H2S2O3 [inside] + 4 Cytochrome-C-ox [inside] <=> 2 Sulfate [inside] + H+ [inside] + 10 H+ [outside] + 4 Cytochrome-C-red [inside]
  Thiosulfate oxidase, electron transfer to cytochrome c, rxn48583
10 H2O [inside] + Tetrathionate [inside] + 7 Cytochrome-C-ox [inside] <=> 4 Sulfate [inside] + 20 H+ [outside] + 7 Cytochrome-C-red [inside]
  Tetrathionate oxidase, cytochrome-c reducing , rxn48586
2 H+ [inside] + H2 [outside] + Ubiquinone-8 [inside] => 2 H+ [outside] + Ubiquinol-8 [inside]
  Hydrogenase, ubiquinone reducing, rxn48587
NAD [inside] + Nicotinate ribonucleotide [outside] <=> NAD [outside] + Nicotinate ribonucleotide [inside]
  NAD-NaMN anitporter, rxn48590
NAD [inside] + Nicotinamide ribonucleotide [outside] <=> NAD [outside] + Nicotinamide ribonucleotide [inside]
  NAD-NMN anitporter, rxn48591
NAD [inside] + Deamido-NAD [outside] <=> NAD [outside] + Deamido-NAD [inside]
  NAD-NaAD anitporter, rxn48592; Rhea 65428, 65429, 65430, 65431
H2O [inside] + ATP [inside] + an [alpha-factor] [inside] => ADP [inside] + Phosphate [inside] + H+ [inside] + an [alpha-factor] [outside]
  10848, rxn48648; dG'0 -6.3 +/- 0.1 kcal/mol (eQuilibrator); Rhea 10848, 10849, 10850, 10851
H2O [inside] + ATP [inside] + Quaternary amine [outside] => ADP [inside] + Phosphate [inside] + H+ [inside] + Quaternary amine [inside]
  11036, rxn48659; dG'0 -6.3 +/- 0.1 kcal/mol (eQuilibrator); Rhea 11036, 11037, 11038, 11039
O2 [inside] + 8 H+ [inside] + 4 Fe(II)-[cytochrome c] [inside] <=> 2 H2O [inside] + 4 H+ [outside] + 4 Fe(III)-[cytochrome c] [inside]
  11436, rxn48682; Rhea 11436, 11437, 11438, 11439; not balanced as written (CPDFORMERROR)
a quinol [inside] + 2 Fe(III)-[cytochrome c] [outside] <=> 2 H+ [outside] + a_quinone [inside] + 2 Fe(II)-[cytochrome c] [outside]
  11484, rxn48685; Rhea 11484, 11485, 11486, 11487; not balanced as written (CPDFORMERROR)
H2O [inside] + PPi [inside] + H+ [inside] => 2 Phosphate [inside] + 2 H+ [outside]
  13973, rxn48873; dG'0 -3.5 +/- 0.9 kcal/mol (openTECR); Rhea 13973, 13974, 13975, 13976
H2O [inside] + ATP [inside] + a [oligopeptide] [inside] => ADP [inside] + Phosphate [inside] + H+ [inside] + a [oligopeptide] [outside]
  14429, rxn48905; dG'0 -6.3 +/- 0.1 kcal/mol (eQuilibrator); Rhea 14429, 14430, 14431, 14432
H2O [inside] + ATP [inside] + alpha-Amino acid [outside] => ADP [inside] + Phosphate [inside] + H+ [inside] + alpha-Amino acid [inside]
  14673, rxn48922; dG'0 -6.3 +/- 0.1 kcal/mol (eQuilibrator); Rhea 14673, 14674, 14675, 14676
H2O [inside] + ATP [inside] + an acyl-CoA [outside] => ADP [inside] + Phosphate [inside] + H+ [inside] + an acyl-CoA [inside]
  15181, rxn48960; dG'0 -6.3 +/- 0.1 kcal/mol (eQuilibrator); Rhea 15181, 15182, 15183, 15184
H2O [inside] + ATP [inside] + a Fe(III)-siderophore [outside] => ADP [inside] + Phosphate [inside] + H+ [inside] + a Fe(III)-siderophore [inside]
  15597, rxn48996; dG'0 -6.3 +/- 0.1 kcal/mol (eQuilibrator); Rhea 15597, 15598, 15599, 15600
H2O [inside] + ATP [inside] + Urate [inside] => ADP [inside] + Phosphate [inside] + H+ [inside] + Urate [outside]
  16461, rxn49065; dG'0 -6.3 +/- 0.1 kcal/mol (eQuilibrator); Rhea 16461, 16462, 16463, 16464
H2O [inside] + ATP [inside] + CPD-20938 [outside] => ADP [inside] + Phosphate [inside] + H+ [inside] + CPD-20938 [inside]
  17873, rxn49169; dG'0 -6.3 +/- 0.1 kcal/mol (eQuilibrator); Rhea 17873, 17874, 17875, 17876
H2O [inside] + ATP [inside] + [(1->2)-beta-D-glucosyl](n) [inside] => ADP [inside] + Phosphate [inside] + H+ [inside] + [(1->2)-beta-D-glucosyl](n) [outside]
  18453, rxn49208; dG'0 -6.3 +/- 0.1 kcal/mol (eQuilibrator); Rhea 18453, 18454, 18455, 18456
H2O [inside] + ATP [inside] + R-S-Glutathione [inside] => ADP [inside] + Phosphate [inside] + H+ [inside] + R-S-Glutathione [outside]
  19121, rxn49259; dG'0 -6.3 +/- 0.1 kcal/mol (eQuilibrator); Rhea 19121, 19122, 19123, 19124
H+ [outside] + D-methylmalonyl-CoA [inside] + Na+ [inside] <=> CO2 [inside] + Propionyl-CoA [inside] + Na+ [outside]
  21396, rxn49408; MetaCyc RXN-19738; Rhea 21396, 21397, 21398, 21399
2 H+ [inside] + 2 Oxidized plastocyanin [inside] + a plastoquinol [inside] <=> 4 H+ [outside] + 2 Reduced plastocyanin [inside] + a plastoquinone [inside]
  22148, rxn49458; Rhea 22148, 22149, 22150, 22151; not balanced as written (CPDFORMERROR)
H+ [inside] + Na+ [inside] + Glutaconyl-1-CoA [inside] <=> CO2 [inside] + Crotonyl-CoA [inside] + Na+ [outside]
  23972, rxn49583; MetaCyc RXN-19739; Rhea 23972, 23973, 23974, 23975
H+ [inside] + N-(4-aminobenzoyl)-L-glutamate [inside] <=> H+ [outside] + N-(4-aminobenzoyl)-L-glutamate [outside]
  28711, rxn49838; Rhea 28711, 28712, 28713, 28714
H+ [inside] + (S)(+)-Allantoin [inside] <=> H+ [outside] + (S)(+)-Allantoin [outside]
  28723, rxn49839; Rhea 28723, 28724, 28725, 28726
Cu2+ [inside] + H+ [inside] <=> Cu2+ [outside] + H+ [outside]
  28727, rxn49840; Rhea 28727, 28728, 28729, 28730
H+ [inside] + Ag [inside] <=> H+ [outside] + Ag [outside]
  28859, rxn49850; Rhea 28859, 28860, 28861, 28862
2 H+ [inside] + H2 [inside] + a menaquinone [inside] <=> 2 H+ [outside] + a menaquinol [inside]
  29047, rxn49851; Rhea 29047, 29048, 29049, 29050; not balanced as written (CPDFORMERROR)
2 H+ [inside] + H2 [inside] + a ubiquinone [inside] <=> 2 H+ [outside] + a ubiquinol [inside]
  29055, rxn49852; Rhea 29055, 29056, 29057, 29058; not balanced as written (CPDFORMERROR)
Formate [outside] + 2 H+ [inside] + Ubiquinone-8 [inside] => CO2 [outside] + H+ [outside] + Ubiquinol-8 [inside]
  29075, rxn49856; Rhea 29075, 29076, 29077, 29078
NADH [inside] + 5 H+ [inside] + a ubiquinone [inside] <=> NAD [inside] + 4 H+ [outside] + a ubiquinol [inside]
  29091, rxn49857; Rhea 29091, 29092, 29093, 29094; not balanced as written (CPDFORMERROR)
NADH [inside] + 5 H+ [inside] + a menaquinone [inside] <=> NAD [inside] + 4 H+ [outside] + a menaquinol [inside]
  29099, rxn49858; Rhea 29099, 29100, 29101, 29102; not balanced as written (CPDFORMERROR)
NADH [inside] + 5 H+ [inside] + Menaquinone 8 [inside] <=> NAD [inside] + 4 H+ [outside] + Menaquinol 8 [inside]
  29103, rxn49859; Rhea 29103, 29104, 29105, 29106
H+ [inside] + Nitrate [outside] + Ubiquinol-8 [inside] <=> H2O [outside] + Nitrite [outside] + Ubiquinone-8 [inside]
  29123, rxn49861; Rhea 29123, 29124, 29125, 29126
2 H+ [inside] + Nitrate [inside] + a menaquinol [inside] <=> H2O [inside] + 2 H+ [outside] + Nitrite [inside] + a menaquinone [inside]
  29135, rxn49864; Rhea 29135, 29136, 29137, 29138; not balanced as written (CPDFORMERROR)
3 H+ [inside] + Nitrate [inside] + Menaquinol 8 [inside] => H2O [inside] + 2 H+ [outside] + Nitrite [inside] + Menaquinone 8 [inside]
  29139, rxn49865; Rhea 29139, 29140, 29141, 29142
2 H+ [inside] + Nitrate [inside] + a ubiquinol [inside] <=> H2O [inside] + 2 H+ [outside] + Nitrite [inside] + a ubiquinone [inside]
  29143, rxn49866; Rhea 29143, 29144, 29145, 29146; not balanced as written (CPDFORMERROR)
3 H+ [inside] + Nitrate [inside] + Ubiquinol-8 [inside] <=> H2O [inside] + 2 H+ [outside] + Nitrite [inside] + Ubiquinone-8 [inside]
  29147, rxn49867; Rhea 29147, 29148, 29149, 29150
2 H+ [outside] + Nitrite [outside] + 3 a ubiquinol [inside] <=> 2 H2O [outside] + NH3 [outside] + 3 a ubiquinone [inside]
  29151, rxn49868; Rhea 29151, 29152, 29153, 29154; not balanced as written (CPDFORMERROR)
2 H+ [outside] + Nitrite [outside] + 3 Ubiquinol-8 [inside] <=> 2 H2O [outside] + NH3 [outside] + H+ [inside] + 3 Ubiquinone-8 [inside]
  29155, rxn49869; Rhea 29155, 29156, 29157, 29158
2 H+ [outside] + Nitrite [outside] + 3 a menaquinol [inside] <=> 2 H2O [outside] + NH3 [outside] + 3 a menaquinone [inside]
  29159, rxn49870; Rhea 29159, 29160, 29161, 29162; not balanced as written (CPDFORMERROR)
2 H+ [outside] + Nitrite [outside] + 3 Menaquinol 8 [inside] => 2 H2O [outside] + NH3 [outside] + H+ [inside] + 3 Menaquinone 8 [inside]
  29163, rxn49871; Rhea 29163, 29164, 29165, 29166
DMSO [outside] + a menaquinol [inside] <=> H2O [outside] + Methyl sulfide [outside] + a menaquinone [inside]
  29207, rxn49875; Rhea 29207, 29208, 29209, 29210; not balanced as written (CPDFORMERROR)
1,6-Anhydro-N-acetyl-beta-muramate [inside] <=> 1,6-Anhydro-N-acetyl-beta-muramate [outside]
  29707, rxn49908; MetaCyc TRANS-RXN0-587; Rhea 29707, 29708, 29709, 29710
H2O [inside] + ATP [inside] + L-alanyl-gamma-D-glutamyl-meso-diaminoheptanedioate [outside] => ADP [inside] + Phosphate [inside] + H+ [inside] + L-alanyl-gamma-D-glutamyl-meso-diaminoheptanedioate [inside]
  29763, rxn49909; dG'0 -6.3 +/- 0.1 kcal/mol (eQuilibrator); Rhea 29763, 29764, 29765, 29766
H2O [inside] + ATP [inside] + L-Valine [inside] => ADP [inside] + Phosphate [inside] + H+ [inside] + L-Valine [outside]
  29803, rxn49910; dG'0 -6.3 +/- 0.1 kcal/mol (eQuilibrator); Rhea 29803, 29804, 29805, 29806
H2O [inside] + ATP [inside] + N-Acetyl-D-glucosamine [inside] => ADP [inside] + Phosphate [inside] + H+ [inside] + N-Acetyl-D-glucosamine [outside]
  29911, rxn49915; dG'0 -6.3 +/- 0.1 kcal/mol (eQuilibrator); Rhea 29911, 29912, 29913, 29914
H+ [inside] + aldehydo-L-lyxose [inside] <=> H+ [outside] + aldehydo-L-lyxose [outside]
  29991, rxn49921; Rhea 29991, 29992, 29993, 29994
O2 [inside] + H+ [inside] + 2 a ubiquinol [inside] <=> 2 H2O [inside] + H+ [outside] + 2 a ubiquinone [inside]
  30251, rxn49939; Rhea 30251, 30252, 30253, 30254; not balanced as written (CPDFORMERROR)
Ectoine [inside] <=> Ectoine [outside]
  32791, rxn50097; Rhea 32791, 32792, 32793, 32794
chromate [inside] <=> chromate [outside]
  32819, rxn50098; Rhea 32819, 32820, 32821, 32822
H2O [inside] + ATP [inside] + 2-Amino-4-(methylthio)butyric acid [outside] => ADP [inside] + Phosphate [inside] + H+ [inside] + 2-Amino-4-(methylthio)butyric acid [inside]
  32827, rxn50099; dG'0 -6.3 +/- 0.1 kcal/mol (eQuilibrator); Rhea 32827, 32828, 32829, 32830
CPD-20938 [inside] <=> CPD-20938 [outside]
  32831, rxn50100; Rhea 32831, 32832, 32833, 32834
Malonate [inside] <=> Malonate [outside]
  33115, rxn50140; dG'0 0.0 +/- 0.7 kcal/mol (Group contribution); Rhea 33115, 33116, 33117, 33118
L-Alanine [outside] + L-Aspartate [inside] <=> L-Alanine [inside] + L-Aspartate [outside]
  33139, rxn50143; dG'0 0.0 +/- 1.3 kcal/mol (Group contribution); Rhea 33139, 33140, 33141, 33142
4-Hydroxyphenylacetate [inside] <=> 4-Hydroxyphenylacetate [outside]
  33175, rxn50148; Rhea 33175, 33176, 33177, 33178
alpha-Mannosylglycerate [outside] + N(pros)-phospho-L-histidyl-[protein] [inside] <=> 2(alpha-D-Mannosyl-6-phosphate)-D-glycerate [inside] + L-histidyl-[protein] [inside]
  33307, rxn50170; Rhea 33307, 33308, 33309, 33310; not balanced as written (CPDFORMERROR)
D-Mannitol [outside] + N(pros)-phospho-L-histidyl-[protein] [inside] <=> D-mannitol, 1-(dihydrogenphosphate) [inside] + L-histidyl-[protein] [inside]
  33363, rxn50180; Rhea 33363, 33364, 33365, 33366; not balanced as written (CPDFORMERROR)
D-Glucose [outside] + N(pros)-phospho-L-histidyl-[protein] [inside] <=> D-glucose-6-phosphate [inside] + L-histidyl-[protein] [inside]
  33367, rxn50181; Rhea 33367, 33368, 33369, 33370; not balanced as written (CPDFORMERROR)
TRHL [outside] + N(pros)-phospho-L-histidyl-[protein] [inside] <=> Trehalose 6-phosphate [inside] + L-histidyl-[protein] [inside]
  33371, rxn50182; Rhea 33371, 33372, 33373, 33374; not balanced as written (CPDFORMERROR)
(2R)-2-{[(2R,3R,4R,5S,6R)-3-acetamido-2,5-dihydroxy-6-(hydroxymethyl)oxan-4-yl]oxy}propanoate [outside] + N(pros)-phospho-L-histidyl-[protein] [inside] <=> N-Acetyl-beta-muramate 6-phosphate [inside] + L-histidyl-[protein] [inside]
  33399, rxn50185; Rhea 33399, 33400, 33401, 33402; not balanced as written (CPDFORMERROR)
Chitobiose [outside] + N(pros)-phospho-L-histidyl-[protein] [inside] <=> chitobiose-6-phosphate [inside] + L-histidyl-[protein] [inside]
  33423, rxn50186; Rhea 33423, 33424, 33425, 33426; not balanced as written (CPDFORMERROR)
H2O [inside] + ATP [inside] + itraconazole [inside] => ADP [inside] + Phosphate [inside] + H+ [inside] + itraconazole [outside]
  33503, rxn50199; dG'0 -6.3 +/- 0.1 kcal/mol (eQuilibrator); Rhea 33503, 33504, 33505, 33506
Selenate [inside] <=> Selenate [outside]
  34887, rxn50331; Rhea 34887, 34888, 34889, 34890
aldehydo-L-rhamnose [inside] <=> aldehydo-L-rhamnose [outside]
  34995, rxn50334; Rhea 34995, 34996, 34997, 34998
D-Fucose [inside] <=> D-Fucose [outside]
  35007, rxn50335; Rhea 35007, 35008, 35009, 35010
H2O [inside] + ATP [inside] + tungstate [inside] => ADP [inside] + Phosphate [inside] + H+ [inside] + tungstate [outside]
  35027, rxn50336; dG'0 -6.3 +/- 0.1 kcal/mol (eQuilibrator); Rhea 35027, 35028, 35029, 35030
N-(4-aminobenzoyl)-L-glutamate [inside] <=> N-(4-aminobenzoyl)-L-glutamate [outside]
  35043, rxn50337; Rhea 35043, 35044, 35045, 35046
D-Carnitine [outside] <=> D-Carnitine [inside]
  35067, rxn50338; Rhea 35067, 35068, 35069, 35070
H+ [outside] + Adriamycin [inside] <=> H+ [inside] + Adriamycin [outside]
  35075, rxn50339; Rhea 35075, 35076, 35077, 35078
Adriamycin [inside] <=> Adriamycin [outside]
  35079, rxn50340; Rhea 35079, 35080, 35081, 35082
H+ [outside] + Fusidic acid [inside] <=> H+ [inside] + Fusidic acid [outside]
  35099, rxn50342; Rhea 35099, 35100, 35101, 35102
Fusidic acid [inside] <=> Fusidic acid [outside]
  35103, rxn50343; Rhea 35103, 35104, 35105, 35106
H+ [outside] + L-alanine-D-glutamate [outside] <=> H+ [inside] + L-alanine-D-glutamate [inside]
  35123, rxn50347; Rhea 35123, 35124, 35125, 35126
L-alanine-D-glutamate [outside] <=> L-alanine-D-glutamate [inside]
  35127, rxn50348; Rhea 35127, 35128, 35129, 35130
H+ [outside] + L-alanine-L-glutamate [outside] <=> H+ [inside] + L-alanine-L-glutamate [inside]
  35131, rxn50349; Rhea 35131, 35132, 35133, 35134
H+ [outside] + Minocycline [inside] <=> H+ [inside] + Minocycline [outside]
  35163, rxn50352; Rhea 35163, 35164, 35165, 35166
Minocycline [inside] <=> Minocycline [outside]
  35167, rxn50353; Rhea 35167, 35168, 35169, 35170
H+ [outside] + Novobiocin [inside] <=> H+ [inside] + Novobiocin [outside]
  35171, rxn50354; Rhea 35171, 35172, 35173, 35174
(S,S)-Tartaric acid [outside] <=> (S,S)-Tartaric acid [inside]
  35199, rxn50357; dG'0 0.0 +/- 1.3 kcal/mol (Group contribution); Rhea 35199, 35200, 35201, 35202
H+ [outside] + Rifampin [inside] <=> H+ [inside] + Rifampin [outside]
  35227, rxn50361; Rhea 35227, 35228, 35229, 35230
Rifampin [inside] <=> Rifampin [outside]
  35231, rxn50362; Rhea 35231, 35232, 35233, 35234
H+ [outside] + Tetracycline [inside] <=> H+ [inside] + Tetracycline [outside]
  35235, rxn50363; Rhea 35235, 35236, 35237, 35238
Tetracycline [inside] <=> Tetracycline [outside]
  35239, rxn50364; MetaCyc TRANS-RXN-391; Rhea 35239, 35240, 35241, 35242
H2O [inside] + ATP [inside] + lipid A-core [inside] => ADP [inside] + Phosphate [inside] + H+ [inside] + lipid A-core [outside]
  35255, rxn50365; dG'0 -6.3 +/- 0.1 kcal/mol (eQuilibrator); Rhea 35255, 35256, 35257, 35258
H2O [inside] + ATP [inside] + 7-O-[2-aminoethoxy(hydroxy)phosphoryl]-alpha-Kdo-(2->4)-alpha-Kdo-(2->6)-lipid A [inside] => ADP [inside] + Phosphate [inside] + H+ [inside] + 7-O-[2-aminoethoxy(hydroxy)phosphoryl]-alpha-Kdo-(2->4)-alpha-Kdo-(2->6)-lipid A [outside]
  35259, rxn50366; dG'0 -6.3 +/- 0.1 kcal/mol (eQuilibrator); Rhea 35259, 35260, 35261, 35262
H2O [inside] + ATP [inside] + Chloramphenicol [inside] => ADP [inside] + Phosphate [inside] + H+ [inside] + Chloramphenicol [outside]
  35287, rxn50370; dG'0 -6.3 +/- 0.1 kcal/mol (eQuilibrator); Rhea 35287, 35288, 35289, 35290
H2O [inside] + ATP [inside] + (beta-L-Ara4N)2-(Kdo)2-lipid A [inside] => ADP [inside] + Phosphate [inside] + H+ [inside] + (beta-L-Ara4N)2-(Kdo)2-lipid A [outside]
  35375, rxn50383; dG'0 -6.3 +/- 0.1 kcal/mol (eQuilibrator); Rhea 35375, 35376, 35377, 35378
a 1,2-diacyl-sn-glycero-3-phosphate [inside] <=> a 1,2-diacyl-sn-glycero-3-phosphate [outside]
  36435, rxn50508; Rhea 36435, 36436, 36437, 36438
H2O [inside] + ATP [inside] + a 1,2-diacyl-sn-glycero-3-phosphoethanolamine [inside] => ADP [inside] + Phosphate [inside] + H+ [inside] + a 1,2-diacyl-sn-glycero-3-phosphoethanolamine [outside]
  36439, rxn50509; dG'0 -6.3 +/- 0.1 kcal/mol (eQuilibrator); Rhea 36439, 36440, 36441, 36442
GLUM [outside] + N(pros)-phospho-L-histidyl-[protein] [inside] <=> D-Glucosamine phosphate [inside] + L-histidyl-[protein] [inside]
  37359, rxn50637; Rhea 37359, 37360, 37361, 37362; not balanced as written (CPDFORMERROR)
H2O [inside] + ATP [inside] + L-1-PHOSPHATIDYL-SERINE [outside] => ADP [inside] + Phosphate [inside] + H+ [inside] + L-1-PHOSPHATIDYL-SERINE [inside]
  38567, rxn50834; dG'0 -6.3 +/- 0.1 kcal/mol (eQuilibrator); Rhea 38567, 38568, 38569, 38570
a 1,2-diacyl-sn-glycero-3-phosphocholine [inside] <=> a 1,2-diacyl-sn-glycero-3-phosphocholine [outside]
  38571, rxn50835; Rhea 38571, 38572, 38573, 38574
H2O [inside] + ATP [inside] + a 1,2-diacyl-sn-glycero-3-phosphocholine [outside] => ADP [inside] + Phosphate [inside] + H+ [inside] + a 1,2-diacyl-sn-glycero-3-phosphocholine [inside]
  38583, rxn50838; dG'0 -6.3 +/- 0.1 kcal/mol (eQuilibrator); Rhea 38583, 38584, 38585, 38586
L-1-PHOSPHATIDYL-SERINE [inside] <=> L-1-PHOSPHATIDYL-SERINE [outside]
  38663, rxn50850; Rhea 38663, 38664, 38665, 38666
Sphingosine 1-phosphate [inside] <=> Sphingosine 1-phosphate [outside]
  38667, rxn50851; Rhea 38667, 38668, 38669, 38670
H2O [inside] + ATP [inside] + Sphinganine [inside] => ADP [inside] + Phosphate [inside] + H+ [inside] + Sphinganine [outside]
  38679, rxn50852; dG'0 -6.3 +/- 0.1 kcal/mol (eQuilibrator); Rhea 38679, 38680, 38681, 38682
H2O [inside] + ATP [inside] + Sphingoid [inside] => ADP [inside] + Phosphate [inside] + H+ [inside] + Sphingoid [outside]
  38683, rxn50853; dG'0 -6.3 +/- 0.1 kcal/mol (eQuilibrator); Rhea 38683, 38684, 38685, 38686
H2O [inside] + ATP [inside] + Phytosphingosine [inside] => ADP [inside] + Phosphate [inside] + H+ [inside] + Phytosphingosine [outside]
  38687, rxn50854; dG'0 -6.3 +/- 0.1 kcal/mol (eQuilibrator); Rhea 38687, 38688, 38689, 38690
L-1-phosphatidyl-inositols [inside] <=> L-1-phosphatidyl-inositols [outside]
  38691, rxn50855; Rhea 38691, 38692, 38693, 38694
a cardiolipin [inside] <=> a cardiolipin [outside]
  38695, rxn50856; Rhea 38695, 38696, 38697, 38698
Carboxylic acid [inside] <=> Carboxylic acid [outside]
  38879, rxn50898; MetaCyc TRANS-RXN0-606; Rhea 38879, 38880, 38881, 38882, 39283, 39284
a 1,2-diacyl-sn-glycero-3-phosphoethanolamine [inside] <=> a 1,2-diacyl-sn-glycero-3-phosphoethanolamine [outside]
  38895, rxn50901; Rhea 38895, 38896, 38897, 38898
H2O [inside] + ATP [inside] + Sphingomyelin [inside] => ADP [inside] + Phosphate [inside] + H+ [inside] + Sphingomyelin [outside]
  38903, rxn50902; dG'0 -6.3 +/- 0.1 kcal/mol (eQuilibrator); Rhea 38903, 38904, 38905, 38906
NADH [inside] + H+ [inside] + Na+ [inside] + a ubiquinone [inside] <=> NAD [inside] + Na+ [outside] + a ubiquinol [inside]
  38923, rxn50905; Rhea 38923, 38924, 38925, 38926, 47748, 47749; not balanced as written (CPDFORMERROR)
H2O [inside] + ATP [inside] + Glucocerebroside [inside] => ADP [inside] + Phosphate [inside] + H+ [inside] + Glucocerebroside [outside]
  38943, rxn50909; dG'0 -6.3 +/- 0.1 kcal/mol (eQuilibrator); MetaCyc RXN-22394; Rhea 38943, 38944, 38945, 38946
H2O [inside] + ATP [inside] + Sphingosine 1-phosphate [inside] => ADP [inside] + Phosphate [inside] + H+ [inside] + Sphingosine 1-phosphate [outside]
  38951, rxn50911; dG'0 -6.3 +/- 0.1 kcal/mol (eQuilibrator); Rhea 38951, 38952, 38953, 38954
Ceramide phosphate [inside] <=> Ceramide phosphate [outside]
  38955, rxn50912; Rhea 38955, 38956, 38957, 38958
H2O [inside] + ATP [inside] + Leukotriene C4 [inside] => ADP [inside] + Phosphate [inside] + H+ [inside] + Leukotriene C4 [outside]
  38963, rxn50914; dG'0 -6.3 +/- 0.1 kcal/mol (eQuilibrator); Rhea 38963, 38964, 38965, 38966
H2O [inside] + ATP [inside] + an N-acylsphing-4-enine [inside] => ADP [inside] + Phosphate [inside] + H+ [inside] + an N-acylsphing-4-enine [outside]
  38967, rxn50915; dG'0 -6.3 +/- 0.1 kcal/mol (eQuilibrator); Rhea 38967, 38968, 38969, 38970
Cholesterol ester [inside] <=> Cholesterol ester [outside]
  39007, rxn50924; Rhea 39007, 39008, 39009, 39010
a triacyl-sn-glycerol [inside] <=> a triacyl-sn-glycerol [outside]
  39011, rxn50925; Rhea 39011, 39012, 39013, 39014
H2O [inside] + ATP [inside] + Cholesterol [inside] => ADP [inside] + Phosphate [inside] + H+ [inside] + Cholesterol [outside]
  39051, rxn50932; dG'0 -6.3 +/- 0.1 kcal/mol (eQuilibrator); Rhea 39051, 39052, 39053, 39054
H2O [inside] + ATP [inside] + Sitosterol [inside] => ADP [inside] + Phosphate [inside] + H+ [inside] + Sitosterol [outside]
  39103, rxn50944; dG'0 -6.3 +/- 0.1 kcal/mol (eQuilibrator); Rhea 39103, 39104, 39105, 39106
H2O [inside] + ATP [inside] + ddca [outside] => ADP [inside] + Phosphate [inside] + H+ [inside] + ddca [inside]
  39279, rxn50960; dG'0 -6.3 +/- 0.1 kcal/mol (eQuilibrator); Rhea 39279, 39280, 39281, 39282
C26-CoA [outside] <=> C26-CoA [inside]
  39707, rxn51046; Rhea 39707, 39708, 39709, 39710
a 1,2-diacyl-sn-glycerol [inside] <=> a 1,2-diacyl-sn-glycerol [outside]
  39723, rxn51050; Rhea 39723, 39724, 39725, 39726
Sphingomyelin [inside] <=> Sphingomyelin [outside]
  39727, rxn51051; Rhea 39727, 39728, 39729, 39730
Phosphatidylglycerol [inside] <=> Phosphatidylglycerol [outside]
  39743, rxn51055; Rhea 39743, 39744, 39745, 39746
H2O [inside] + ATP [inside] + 7beta-hydroxycholesterol [inside] => ADP [inside] + Phosphate [inside] + H+ [inside] + 7beta-hydroxycholesterol [outside]
  39795, rxn51066; dG'0 -6.3 +/- 0.1 kcal/mol (eQuilibrator); Rhea 39795, 39796, 39797, 39798
O2 [inside] + 4 H+ [inside] + 2 a ubiquinol [inside] <=> 2 H2O [inside] + 4 H+ [outside] + 2 a ubiquinone [inside]
  40527, rxn51195; Rhea 40527, 40528, 40529, 40530; not balanced as written (CPDFORMERROR)
LACT [outside] + N(pros)-phospho-L-histidyl-[protein] [inside] <=> Lactose-6-phosphate [inside] + L-histidyl-[protein] [inside]
  42400, rxn51542; Rhea 42400, 42401, 42402, 42403; not balanced as written (CPDFORMERROR)